3-coumaric acid
Rattus norvegicus, Comparative Toxicogenomics Database, MeSH C043332

Effects on cell and tissue processes:
- [methylmercuric chloride affects amino acid biosynthetic process] which results in decreased abundance of 3-coumaric acid, in Feces (PMID 31918252)
